Caption: Biosynthesis of lipolanthines. a) Structures of the characteristic amino acids labionin, lanthionine, avionin and aminovinylcysteine occurring in lanthipeptides. b) Microvionin biosynthesis pathway and involved biosynthetic enzymes. c) Schematic representation of tri‐modular class‐III (LanKC) and ‐IV (LanL) lanthipeptide synthetases in combination with a cysteine decarboxylase (LanD). d) Microvionin BGC with lanthipeptide‐synthetase and precursor peptide genes (coral), cysteine decarboxylase (blue), PKS related genes (purple), and exporter gene (green) highlighted.
Paper: An Amphipathic Alpha‐Helix Guides Maturation of the Ribosomally‐Synthesized Lipolanthines. Vincent Wiebach, et al. Angew Chem Int Ed Engl. 2020 Sep 14;59(38):16777-16785. PMC7540663, Figure 1
Pathway figure: Biosynthesis of lipolanthines
